2-oxothiazolidine-4-carboxylic acid
Rattus norvegicus, Comparative Toxicogenomics Database, MeSH C029536

2-oxothiazolidine-4-carboxylic acid results in decreased expression of mRNA:
- Fos, Jun, Junb, Jund (PMID 11230805)

2-oxothiazolidine-4-carboxylic acid results in increased expression of protein:
- Sod2 (PMID 24787138)

Interactions in context:
- 2-oxothiazolidine-4-carboxylic acid inhibits the reaction [Manganese affects the localization of FOXO3 protein] (PMID 24787138)
- 2-oxothiazolidine-4-carboxylic acid inhibits the reaction [Manganese results in increased expression of FOXO3 protein] (PMID 24787138)
- 2-oxothiazolidine-4-carboxylic acid promotes the reaction [Manganese results in increased expression of SOD2 protein] (PMID 24787138)

Effects on cell and tissue processes:
- 2-oxothiazolidine-4-carboxylic acid results in decreased response to oxidative stress, in Tissues, Embryonic Structures (PMID 11230805)
